Left side:
- sn-glycerol 3-phosphate [sn-glycerol 3-phosphate(2−)]: CHEBI:57597; formula C3H7O6P, charge -2; SMILES O=P([O-])([O-])OC[C@H](O)CO
- hexadecanoyl-CoA [palmitoyl-CoA(4−)]: CHEBI:57379; formula C37H62N7O17P3S, charge -4; SMILES CCCCCCCCCCCCCCCC(=O)SCCNC(=O)CCNC(=O)[C@H](O)C(C)(C)COP(=O)([O-])OP(=O)([O-])OC[C@H]1O[C@@H](n2cnc3c(N)ncnc32)[C@H](O)[C@@H]1OP(=O)([O-])[O-]
Right side:
- 1-hexadecanoyl-sn-glycero-3-phosphate [1-palmitoyl-sn-glycerol 3-phosphate(2−)]: CHEBI:57518; formula C19H37O7P, charge -2; SMILES CCCCCCCCCCCCCCCC(=O)OC[C@@H](O)COP(=O)([O-])[O-]
- CoA [coenzyme A(4−)]: CHEBI:57287; formula C21H32N7O16P3S, charge -4; SMILES CC(C)(COP(=O)([O-])OP(=O)([O-])OC[C@H]1O[C@@H](n2cnc3c(N)ncnc32)[C@H](O)[C@@H]1OP(=O)([O-])[O-])[C@@H](O)C(=O)NCCC(=O)NCCS
Reaction SMILES (left to right): O=P([O-])([O-])OC[C@H](O)CO.CCCCCCCCCCCCCCCC(=O)SCCNC(=O)CCNC(=O)[C@H](O)C(C)(C)COP(=O)([O-])OP(=O)([O-])OC[C@H]1O[C@@H](N2C=NC3=C2N=CN=C3N)[C@H](O)[C@@H]1OP(=O)([O-])[O-]>>CCCCCCCCCCCCCCCC(=O)OC[C@@H](O)COP(=O)([O-])[O-].CC(C)(COP(=O)([O-])OP(=O)([O-])OC[C@H]1O[C@@H](N2C=NC3=C2N=CN=C3N)[C@H](O)[C@@H]1OP(=O)([O-])[O-])[C@@H](O)C(=O)NCCC(=O)NCCS
Status: approved, chemically balanced.

Enzymes curated in Swiss-Prot (18 proteins, 11 organisms):
- Escherichia coli (strain K12): plsB, Glycerol-3-phosphate acyltransferase (P0A7A7; physiological direction left-to-right; experimental; PMID:10231527)
- Homo sapiens (Human): GPAT3, Glycerol-3-phosphate acyltransferase 3 (Q53EU6; physiological direction left-to-right; experimental; PMID:17170135); GPAT4, Glycerol-3-phosphate acyltransferase 4 (Q86UL3; physiological direction left-to-right; experimental; PMID:18238778); GPAM, Glycerol-3-phosphate acyltransferase 1, mitochondrial (Q9HCL2; physiological direction left-to-right; experimental; PMID:18238778)
- Mus musculus (Mouse): Gpam, Glycerol-3-phosphate acyltransferase 1, mitochondrial (Q61586; physiological direction left-to-right; by similarity); Gpat3, Glycerol-3-phosphate acyltransferase 3 (Q8C0N2; physiological direction left-to-right; experimental; PMID:11003606); Gpat4, Glycerol-3-phosphate acyltransferase 4 (Q8K2C8; physiological direction left-to-right; experimental; PMID:18238778)
- Rattus norvegicus (Rat): Gpam, Glycerol-3-phosphate acyltransferase 1, mitochondrial (P97564; physiological direction left-to-right; experimental; PMID:22905194); Gpat3, Glycerol-3-phosphate acyltransferase 3 (Q4V8J4; physiological direction left-to-right; by similarity)
- Saccharomyces cerevisiae (strain ATCC 204508 / S288c) (Baker's yeast): SCT1, Glycerol-3-phosphate O-acyltransferase 1 (P32784; physiological direction left-to-right; experimental; PMID:11544256); GPT2, Glycerol-3-phosphate O-acyltransferase 2 (P36148; physiological direction left-to-right; experimental; PMID:11544256)
- Bos taurus (Bovine): GPAT4, Glycerol-3-phosphate acyltransferase 4 (A3FPG8; physiological direction left-to-right; by similarity); GPAM, Glycerol-3-phosphate acyltransferase 1, mitochondrial (Q5GJ77; physiological direction left-to-right; by similarity)
- Danio rerio (Zebrafish) (Brachydanio rerio): gpat3, Glycerol-3-phosphate acyltransferase 3 (Q6DG38; physiological direction left-to-right; by similarity)
- Gallus gallus (Chicken): GPAT3, Glycerol-3-phosphate acyltransferase 3 (Q5ZLL8; physiological direction left-to-right; by similarity)
- Pongo abelii (Sumatran orangutan) (Pongo pygmaeus abelii): GPAT4, Glycerol-3-phosphate acyltransferase 4 (Q5R6J7; physiological direction left-to-right; by similarity)
- Sus scrofa (Pig): GPAM, Glycerol-3-phosphate acyltransferase 1, mitochondrial (F1S5L4; physiological direction left-to-right; by similarity)
- Xenopus laevis (African clawed frog): gpat3, Glycerol-3-phosphate acyltransferase 3 (Q68F37; physiological direction left-to-right; by similarity)

Literature: PMID:17170135, PMID:19318427, PMID:18238778, PMID:22905194, PMID:11544256

These participants make up RHEA:35723: sn-glycerol 3-phosphate + hexadecanoyl-CoA = 1-hexadecanoyl-sn-glycero-3-phosphate + CoA
Gene Ontology function: GO:0004366 glycerol-3-phosphate O-acyltransferase activity
Specific form of: sn-glycerol 3-phosphate + an acyl-CoA = a 1-acyl-sn-glycero-3-phosphate + CoA (RHEA:15325)
